# Endocrine and other factor-regulated calcium reabsorption - Homo sapiens (human)
KEGG pathway hsa04961
Organism: Homo sapiens (human) (Eukaryotes > Animals > Mammals > Primates)
Class: Organismal Systems > Excretory system

Calcium (Ca2+) is essential for numerous physiological functions including intracellular signalling processes, neuronal excitability, muscle contraction and bone formation. Therefore, its homeostasis is finely maintained through the coordination of intestinal absorption, renal reabsorption, and bone resorption. In kidney, the late part of the distal convoluted tubule (DCT) and the connecting tubule (CNT) are the site of active Ca2+ transport and precisely regulate Ca2+ reabsorption. Following Ca2+ entry through TRPV5, Ca2+ bound to calbindin-D28K diffuses to the basolateral side, where it is extruded into the blood compartment through NCX1 and to a lesser extent PMCA1b. In the urinary compartment, both klotho and tissue kallikrein (TK) increase the apical abundance of TRPV5. In the blood compartment, PTH, 1,25(OH)2D3 and estrogen increase the transcription and protein expression of the luminal Ca2+ channels, calbindins, and the extrusion systems.

Interactions and regulation:
* Key: -> activation, -| inhibition, => induced expression, =| repressed expression, --- binding, -+- dissociation, ..> indirect effect, -/- lost interaction, ... state change.
* PTH -> PTH1R
* PTH1R -> GNAS
* GNAS -> ADCY6/ADCY9
* ADCY6/ADCY9 -> 3',5'-Cyclic AMP
* 3',5'-Cyclic AMP -> PRKACA/PRKACB/PRKACG
* PRKACA/PRKACB/PRKACG -> TRPV5 (phosphorylation)
* Calcitriol --- VDR
* VDR => TRPV5; CALB1; SLC8A2/SLC8A1/SLC8A3
* Estradiol-17beta --- ESR1
* ESR1 => TRPV5; CALB1; ATP2B1 group (ATP2B1, ATP2B2, ATP2B3, ATP2B4); SLC8A2/SLC8A1/SLC8A3
* RAB11A --- TRPV5
* TRPV5 --- RAB11A
* KL -> ATP1B4 group (ATP1B4, ATP1A1, ATP1A2, ATP1A3, ATP1A4, ATP1B1, ATP1B2, ATP1B3, FXYD2)
* ATP1B4 group -> SLC8A2/SLC8A1/SLC8A3 (indirect effect)
* KLK1/KLK2 -> BDKRB2
* BDKRB2 -> GNAQ
* GNAQ -> PLCB1 group (PLCB1, PLCB2, PLCB3, PLCB4)
* PLCB1 group -> Diacylglycerol
* Diacylglycerol -> PRKCA/PRKCB/PRKCG
* PRKCA/PRKCB/PRKCG -> TRPV5 (phosphorylation)
* KL -> TRPV5
* Calcium cation --- CALB1
* Calcium cation -+- CALB1

Genes:
* ADCY6 (112): adenylate cyclase 6 [K08046; EC 4.6.1.1]
* ADCY9 (115): adenylate cyclase 9 [K08049; EC 4.6.1.1]
* AP2M1 (1173): adaptor related protein complex 2 subunit mu 1 [K11826]
* AP2S1 (1175): adaptor related protein complex 2 subunit sigma 1 [K11827]
* CLTA (1211): clathrin light chain A [K04644]
* CLTB (1212): clathrin light chain B [K04645]
* CLTC (1213): clathrin heavy chain [K04646]
* AP2A1 (160): adaptor related protein complex 2 subunit alpha 1 [K11824]
* AP2A2 (161): adaptor related protein complex 2 subunit alpha 2 [K11824]
* AP2B1 (163): adaptor related protein complex 2 subunit beta 1 [K11825]
* DNM1 (1759): dynamin 1 [K01528; EC 3.6.5.5]
* DNM2 (1785): dynamin 2 [K01528, K23484; EC 3.6.5.5, 3.6.5.5]
* ESR1 (2099): estrogen receptor 1 [K08550]
* PLCB1 (23236): phospholipase C beta 1 [K05858; EC 3.1.4.11]
* ATP1B4 (23439): ATPase Na+/K+ transporting family member beta 4 [K01540]
* DNM3 (26052): dynamin 3 [K01528; EC 3.6.5.5]
* GNAQ (2776): G protein subunit alpha q [K04634]
* GNAS (2778): GNAS complex locus [K04632]
* KLK1 (3816): kallikrein 1 [K01325; EC 3.4.21.35]
* KLK2 (3817): kallikrein related peptidase 2 [K01325; EC 3.4.21.35]
* ATP1A1 (476): ATPase Na+/K+ transporting subunit alpha 1 [K01539; EC 7.2.2.13]
* ATP1A2 (477): ATPase Na+/K+ transporting subunit alpha 2 [K01539; EC 7.2.2.13]
* ATP1A3 (478): ATPase Na+/K+ transporting subunit alpha 3 [K01539; EC 7.2.2.13]
* ATP1A4 (480): ATPase Na+/K+ transporting subunit alpha 4 [K01539; EC 7.2.2.13]
* ATP1B1 (481): ATPase Na+/K+ transporting subunit beta 1 [K01540]
* ATP1B2 (482): ATPase Na+/K+ transporting subunit beta 2 [K01540]
* ATP1B3 (483): ATPase Na+/K+ transporting subunit beta 3 [K01540]
* FXYD2 (486): FXYD domain containing ion transport regulator 2 [K01538]
* ATP2B1 (490): ATPase plasma membrane Ca2+ transporting 1 [K05850; EC 7.2.2.10]
* ATP2B2 (491): ATPase plasma membrane Ca2+ transporting 2 [K05850; EC 7.2.2.10]
* ATP2B3 (492): ATPase plasma membrane Ca2+ transporting 3 [K05850; EC 7.2.2.10]
* ATP2B4 (493): ATPase plasma membrane Ca2+ transporting 4 [K05850; EC 7.2.2.10]
* PLCB2 (5330): phospholipase C beta 2 [K05858; EC 3.1.4.11]
* PLCB3 (5331): phospholipase C beta 3 [K05858; EC 3.1.4.11]
* PLCB4 (5332): phospholipase C beta 4 [K05858; EC 3.1.4.11]
* PRKACA (5566): protein kinase cAMP-activated catalytic subunit alpha [K04345; EC 2.7.11.11]
* PRKACB (5567): protein kinase cAMP-activated catalytic subunit beta [K04345; EC 2.7.11.11]
* PRKACG (5568): protein kinase cAMP-activated catalytic subunit gamma [K04345; EC 2.7.11.11]
* PRKCA (5578): protein kinase C alpha [K02677; EC 2.7.11.13]
* PRKCB (5579): protein kinase C beta [K02677, K19662; EC 2.7.11.13, 2.7.11.13]
* PRKCG (5582): protein kinase C gamma [K02677, K19663; EC 2.7.11.13, 2.7.11.13]
* TRPV5 (56302): transient receptor potential cation channel subfamily V member 5 [K04974]
* PTH (5741): parathyroid hormone [K05261]
* PTH1R (5745): parathyroid hormone 1 receptor [K04585]
* BDKRB2 (624): bradykinin receptor B2 [K03916]
* SLC8A2 (6543): solute carrier family 8 member A2 [K05849]
* SLC8A1 (6546): solute carrier family 8 member A1 [K05849]
* SLC8A3 (6547): solute carrier family 8 member A3 [K05849]
* VDR (7421): vitamin D receptor [K08539]
* CALB1 (793): calbindin 1 [K14757]
* CLTCL1 (8218): clathrin heavy chain like 1 [K04646]
* RAB11A (8766): RAB11A, member RAS oncogene family [K07904]
* KL (9365): klotho [K14756; EC 3.2.1.31]

Compounds on the reference map, across all species:
Calcium cation; Diacylglycerol; Potassium cation; 3',5'-Cyclic AMP; Estradiol-17beta; D-myo-Inositol 1,4,5-trisphosphate; Sodium cation; Calcitriol

Network elements:
* PTH-PTH1R-PKA signaling pathway (N00288): PTH -> PTH1R -> GNAS -> ADCY -> cAMP -> PKA

Drugs:
* Estradiol (JAN/USP/INN); Calcifediol (USP/INN); Calcitriol (JAN/USP/INN); Estriol (JP18/USP); Ergocalciferol (JP18/USP); Cholecalciferol (JP18/USP); Dihydrotachysterol (JAN/USP/INN); Secalciferol (JAN/USAN/INN); Paricalcitol (JAN/USP/INN); Doxercalciferol (USAN/INN); Maxacalcitol (JAN/USAN/INN); Calcipotriene (USP); Tacalcitol hydrate (JP18); Alfacalcidol (JAN/INN); Falecalcitriol (JAN/INN); Raloxifene hydrochloride (JAN/USP); Bazedoxifene acetate (JAN/USAN); Teriparatide acetate (JAN); Ecalcidene (USAN/INN); Icatibant acetate (JAN/USAN); Lasofoxifene tartrate (JAN/USAN); Parathyroid hormone (human) (USAN); Semparatide acetate (USAN); Teriparatide (USP/INN); Teriparatide acetate (USAN); Eldecalcitol (JAN/INN); Raloxifene (INN); Tacalcitol (INN); Becocalcidiol (USAN/INN); Levormeloxifene fumarate (JAN); Fispemifene (USAN/INN); Calcipotriol hydrate (JAN); Raloxifene hydrochloride hydrate (JAN); Abaloparatide acetate (JAN); Palopegteriparatide (JAN/USAN/INN); Vepdegestrant (JAN/USAN/INN); Eneboparatide (USAN/INN); Palazestrant (USAN/INN); Rinvecalinase alfa (USAN/INN); Alpitatug (USAN/INN); Pasritamig (USAN/INN)

Related pathways:
* Endocytosis; Tight junction

References:
* Boros S et al. Active Ca(2+) reabsorption in the connecting tubule. Pflugers Arch 458:99-109 (2009) doi:10.1007/s00424-008-0602-6
* Lambers TT et al. Coordinated control of renal Ca2+ handling. Kidney Int 69:650-4 (2006) doi:10.1038/sj.ki.5000169
* de Groot T et al. TRPV5: an ingeniously controlled calcium channel. Kidney Int 74:1241-6 (2008) doi:10.1038/ki.2008.320
* Markadieu N et al. The renal connecting tubule: Resolved and unresolved issues in Ca(2+) transport. Int J Biochem Cell Biol 43:1-4 (2011) doi:10.1016/j.biocel.2010.10.006
* Hoenderop JG et al. Calcium absorption across epithelia. Physiol Rev 85:373-422 (2005) doi:10.1152/physrev.00003.2004
* van Abel M et al. The epithelial calcium channels TRPV5 and TRPV6: regulation and implications for disease. Naunyn Schmiedebergs Arch Pharmacol 371:295-306 (2005) doi:10.1007/s00210-005-1021-2
* Nijenhuis T et al. TRPV5 and TRPV6 in Ca(2+) (re)absorption: regulating Ca(2+) entry at the gate. Pflugers Arch 451:181-92 (2005) doi:10.1007/s00424-005-1430-6
* Hoenderop JG et al. Epithelial calcium channels: from identification to function and regulation. Pflugers Arch 446:304-8 (2003) doi:10.1007/s00424-003-1045-8
* Gkika D et al. Tissue kallikrein stimulates Ca(2+) reabsorption via PKC-dependent plasma membrane accumulation of TRPV5. EMBO J 25:4707-16 (2006) doi:10.1038/sj.emboj.7601357
* Schoeber JP et al. Concerted action of associated proteins in the regulation of TRPV5 and TRPV6. Biochem Soc Trans 35:115-9 (2007) doi:10.1042/BST0350115
* Renkema KY et al. Calcium and phosphate homeostasis: concerted interplay of new regulators. Ann Med 40:82-91 (2008) doi:10.1080/07853890701689645
* de Groot T et al. Parathyroid hormone activates TRPV5 via PKA-dependent phosphorylation. J Am Soc Nephrol 20:1693-704 (2009) doi:10.1681/ASN.2008080873
